MNXR199601: reaction in the MetaNetX namespace

Reaction: (L-valyl)adenylate (MNXM1559614) = (D-valyl)adenylate (MNXM1559615)
Mass and charge balanced.
Compounds:
- (L-valyl)adenylate (MNXM1559614; metacycM:CPD-25317), C15H23N6O8P, charge 0, SMILES CC(C)[C@H]([NH3+])C(=O)OP(=O)([O-])OC[C@H]1O[C@@H](N2C=NC3=C(N)N=CN=C32)[C@H](O)[C@@H]1O
- (D-valyl)adenylate (MNXM1559615; metacycM:CPD-25318), C15H23N6O8P, charge 0, SMILES CC(C)[C@@H]([NH3+])C(=O)OP(=O)([O-])OC[C@H]1O[C@@H](N2C=NC3=C(N)N=CN=C32)[C@H](O)[C@@H]1O

The same reaction in each source database:
- MetaCyc RXN-22866: (L-valyl)adenylate => (D-valyl)adenylate
